Left side:
- hydroxylamine: CHEBI:15429; formula H3NO, charge 0; SMILES NO
- NH4(+) [ammonium]: CHEBI:28938; formula H4N, charge 1; SMILES [NH4+]
- 2 x A [hydrogen acceptor]: CHEBI:13193; formula R, charge 0; SMILES *
Right side:
- N2 [dinitrogen]: CHEBI:17997; formula N2, charge 0; SMILES N#N
- H2O [water]: CHEBI:15377; formula H2O, charge 0; SMILES O
- H(+) [hydron]: CHEBI:15378; formula H, charge 1; SMILES [H+]
- 2 x AH2 [hydrogen donor]: CHEBI:17499; formula H2R, charge 0; SMILES [H]*[H]
Reaction SMILES (left to right): NO.*.*.[H][N+]([H])([H])[H]>>N#N.[H]*[H].[H]*[H].[H]O[H].[H+]
Status: approved, chemically balanced.

These participants make up RHEA:33311: hydroxylamine + 2 A + NH4(+) = N2 + 2 AH2 + H2O + H(+)
